Possible Homo sapiens genes, matched automatically to the figure's text: APP, GALT, IRAK4, MYD88, IRAK1, IRAK2, TRAF6, IL1B

Caption: Cellar signal transduction pathway induced by GALT. Based on the results of signaling pathway analyzed induced by GALT, an illustration was made depicting the activities of GALT.
Paper: Effective Pro-Inflammatory Induced Activity of GALT, a Conserved Antigen in A. Pleuropneumoniae, Improves the Cytokines Secretion of Macrophage via p38, ERK1/2 and JNK MAPKs Signal Pathway. Fei Zhang, et al. Front Cell Infect Microbiol. 2018;8:337. PMC6167544, Figure 8
Pathway figure: Cellar signal transduction pathway induced by GALT
